# Obesity hypoventilation syndrome
KEGG disease H01715
Also called: Pickwickian Syndrome
Category: Respiratory system disease

Obesity hypoventilation syndrome (OHS) is defined as the triad of obesity (BMI of 30 or higher), daytime hypoventilation, and sleep-disordered breathing in the absence of any other cause of hypoventilation. The features include marked obesity, somnolence, twitching, cyanosis, periodic respiration, polycythemia, and right ventricular hypertrophy and failure. Patients with untreated OHS have a significant risk of death. While continuous positive airway pressure (CPAP) treatments may temporize cardiopulmonary disease progression, simultaneous pursuit of weight reduction is central to long-term management of this condition.

Classification:
  Human diseases in ICD-11 classification > 07 Sleep-wake disorders > Sleep-related breathing disorders > 7A42  Sleep-related hypoventilation or hypoxemia disorders

Cross-references:
  ICD-11: 7A42.0
  MeSH: D010845
  OMIM: 257500

References:
  Mokhlesi B. Obesity hypoventilation syndrome: a state-of-the-art review. Respir Care 55:1347-62; discussion 1363-5 (2010)
  Chanda A et al. Positive pressure for obesity hypoventilation syndrome. Pulm Med 2012:568690 (2012) doi:10.1155/2012/568690
